Role of NPR3 as receptor for OSTN (Human)
Organism: Homo sapiens
Type: Gene Ontology causal activity model

Activities:
1. hormone activity, enabled by OSTN [PMID 27830782]
   input: NPR3 [PMID 17951249]
   occurs in: extracellular region [PMID 27830782]
   part of: bone growth [PMID 17951249]
   directly negatively regulates (-) step 2 (NPR3 receptor decoy activity) [PMID 27830782]
2. receptor decoy activity, enabled by NPR3 [PMID 17951249]
   input: NPPA [PMID 17951249]; NPPB [PMID 17951249]
   occurs in: plasma membrane [PMID 1660465]
   part of: regulation of osteoblast proliferation [GO_REF:0000024]
   directly negatively regulates (-) step 4 (NPPB hormone activity) [PMID 17951249]; step 3 (NPPA neuropeptide hormone activity) [PMID 17951249]
3. neuropeptide hormone activity, enabled by NPPA [PMID 19646991]
   occurs in: extracellular region [PMID 14718574]
   part of: regulation of blood pressure [PMID 6230082]
   directly positively regulates (+) step 5 (NPR1 natriuretic peptide receptor activity) [PMID 19646991]
4. hormone activity, enabled by NPPB [PMID 7601467]
   occurs in: extracellular region [PMID 7601467]
   part of: regulation of blood pressure [PMID 12727915]
   directly positively regulates (+) step 5 (NPR1 natriuretic peptide receptor activity) [PMID 7601467]
5. natriuretic peptide receptor activity, enabled by NPR1 [PMID 1660465]
   occurs in: plasma membrane [GO_REF:0000033]
   part of: regulation of blood pressure [PMID 1672777]

Gene products: NPPA, NPPB, NPR1, NPR3, OSTN